Curated chemical-gene interactions, Comparative Toxicogenomics Database
Organism: Mus musculus

The compound binds to protein:
- Ptgdr2 (PMID 15563582)

Interactions in context:
- the compound inhibits the reaction [Prostaglandin D2 binds to PTGDR2 protein] (PMID 15563582)

Compound: ramatroban (MeSH C063119)
